NFRKB (nuclear factor related to kappaB binding protein)
Signalling relations curated in SPIKE. Organism: Homo sapiens.

- Member of: INO80 (complex)
- Upstream: ATM regulates (effect not stated) NFRKB by phosphorylation [Matsuoka 2007, PMID 17525332]